Actinobacterial Outer Membrane Porin (A-OMP) Superfamily (Transporter Classification Database)

The A-OMP superfamily consists of Actinobacterial proteins of about 500 aas with ~8 alpha helical TMSs.
1.B.89 - The Gordonia Outer Membrane Porin (GjpA) Family
1.B.94 - The Pro-Pro-Glu Outer Membrane Porin (PPE) Family
9.B.96 - The PE-PGRS Protein (PE-PGRS) Family